Gfra1 (MGI:MGI:1100842)
Organism: Mus musculus
Type: Gene Ontology causal activity model

Annotated activities:
- Gfra1 acts causally upstream of or within cell surface receptor protein tyrosine kinase signaling pathway [author statement supported by traceable reference: PMID 10331972]
- Gfra1 acts causally upstream of or within anatomical structure morphogenesis [author statement supported by traceable reference: PMID 11731455]
- Gfra1 acts causally upstream of or within nervous system development (results in development of autonomic ganglion) [mutant phenotype: PMID 11069590]
- Gfra1 has signaling receptor activity [author statement supported by traceable reference: PMID 10331972]
Other statements:
- Gfra1 (located in extrinsic component of membrane) [author statement supported by traceable reference: PMID 10331972]